Chorismate biosynthesis in Sulfurihydrogenibium sp. (strain YO3AOP1)

Class: Metabolic intermediate biosynthesis

Sub-pathway: chorismate from D-erythrose 4-phosphate and phosphoenolpyruvate
Step 5 of 7: Shikimate kinase, gene aroK (SYO3AOP1_0528), UniProt B2V895, EC 2.7.1.71
  shikimate + ATP = 3-phosphoshikimate + ADP + H(+) [RHEA:13121]
  Cofactors: Mg(2+)
  Location: Cytoplasm
  Evidence for the pathway: by sequence model
Step 6 of 7: 3-phosphoshikimate 1-carboxyvinyltransferase, gene aroA (SYO3AOP1_0004), UniProt B2V630, EC 2.5.1.19
  3-phosphoshikimate + phosphoenolpyruvate => 5-O-(1-carboxyvinyl)-3-phosphoshikimate + phosphate [RHEA:21256]
  Location: Cytoplasm
  Evidence for the pathway: by sequence model
Step 7 of 7: Chorismate synthase, gene aroC (SYO3AOP1_1754), UniProt B2V7C0, EC 4.2.3.5
  5-O-(1-carboxyvinyl)-3-phosphoshikimate = chorismate + phosphate [RHEA:21020]
  Cofactors: FMNH2
  Evidence for the pathway: by sequence model
